One subsystem of Ankrah2021 - Genome scale metabolic model of Drosophila gut microbe Lactobacillus plantarum (BioModels MODEL2002040006), a genome-scale metabolic model of Lactiplantibacillus plantarum: 2 reactions and 8 genes.

- Nicotinamide adenine dinucleotide + Prephenate => 3-(4-Hydroxyphenyl)pyruvate + CO2 + Nicotinamide adenine dinucleotide - reduced in the cytoplasm. Prephenate dehydrogenase (EC 1.3.1.12), encoded by LpDm1_0262.
- 3-(4-Hydroxyphenyl)pyruvate + L-Glutamate <=> 2-Oxoglutarate + L-Tyrosine in the cytoplasm. Tyrosine transaminase (EC 2.6.1.5, 2.6.1.57), encoded by LpDm1_2282 or LpDm1_2781 or LpDm1_0032 or LpDm1_0034 or LpDm1_1850 or LpDm1_0589 or LpDm1_0647.

Genes: LpDm1_0262, LpDm1_2282, LpDm1_2781, LpDm1_0032, LpDm1_0034, LpDm1_1850, LpDm1_0589, LpDm1_0647

Subsystem: Tyrosine biosynthesis